ATPase cycle for MutLA
Direct Visualization of Asymmetric Adenine Nucleotide-Induced Conformational Changes in MutLα. Elizabeth J Sacho, et al. Mol Cell. ;29(1):112. PMC2820111, F7

ATPase cycle for MutLα. The extended state corresponds to MutLα with no nucleotide bound (apo). The binding of the first ATP condenses one “arm” (probably Mlh1), forming the one-armed state; the binding of a second ATP condenses the other arm (Pms2), forming the condensed state (or the semi-condensed state, which is related to the condensed state by a conformational rearrangement of the protein). The hydrolysis and release of both bound adenine nucleotides, either sequentially (following the one-armed pathway) or at the same time (following the semi-condensed pathway), returns the protein to the extended conformation.
